Automatic matches of the figure's words to Homo sapiens gene names (unchecked): IGF1, IGF1R, AN

Caption: Hypothesis: Excess estradiol and reduced progesterone & testosterone seen in male and female patients with Graves’ and Hashimoto’s disease may increase growth factors and IGF-1 receptors, helping to facilitate the well characterized TED inflammatory pathway elicited by IGF-1R; it also may result in a vicious cycle with local IL-6, which will create more E2 by aromatizing local androgens, which will stimulate the creation of more IL-6, in addition to other downstream inflammatory effects. E2, estradiol; ERα, estrogen receptor α; IGF-1R, insulin-like growth factor 1 receptor; GH, growth hormone; P4, progesterone; *E2 has varying direct effects on IGF-1 depending on age, gender, concentration; **Luteinizing hormone, which is also increased in women in Graves’ disease, meaningfully increases IGF-1R as well.
Paper: Is Estrogen a Missing Culprit in Thyroid Eye Disease? Sex Steroid Hormone Homeostasis Is Key to Other Fibrogenic Autoimmune Diseases – Why Not This One?. Amy M. FitzPatrick. Front Immunol. 2022;13:898138. PMC9248759, F6
Pathway figure: Is Estrogen a Missing Culprit in Thyroid Eye Disease? Sex Steroid Hormone Homeostasis Is Key to Other Fibrogenic Autoimmune Diseases – Why Not This One?
